MNXR145187: Heme A synthase

Reaction: hemeO (MNXM727785) + H2O (WATER) = hemeA (MNXM737853)
Not balanced or not checked.
Compounds:
- hemeO (MNXM727785; seedM:cpd11313), C49H56FeN4O5, charge -2, SMILES C=CC1=C(C)C2=N/C1=C\C1=C(C)C(CCC(=O)[O-])=C3/C=C4\N=C(/C=C5/C(C)=C(C(O)CC/C=C(\C)CC/C=C(\C)CCC=C(C)C)/C(=C/2)N5[Fe]N13)C(C)=C4CCC(=O)[O-]
- H2O (WATER; mnx:WATER), H2O, charge 0, SMILES [H]O[H]
- hemeA (MNXM737853; seedM:cpd11312), C49H54FeN4O6, charge -2, SMILES C=CC1=C(C)C2=N/C1=C\C1=C(C)C(CCC(=O)[O-])=C3/C=C4\N=C(/C=C5/C(C)=C(C(O)CC/C=C(\C)CC/C=C(\C)CCC=C(C)C)/C(=C/2)N5[Fe]N13)C(C=O)=C4CCC(=O)[O-]

The same reaction in each source database:
- ModelSEED rxn12825 (Heme A synthase; HEMEAS; heme a synthase): H2O + hemeO = 4 H+ + hemeA
- ModelSEED rxn35396 (heme a synthase (mitochondria); Heme A synthase; R_HEMEASm; heme a synthase): H2O + hemeO = 4 H+ + hemeA
